TCF4
Type: protein
Organism: Homo sapiens
Identifier: P15884
Protein name: Transcription factor 4

Curated causal relations that act on it:
1. CTNNB1 (Catenin beta-1) up-regulates the activity of TCF4 by binding.
  Evidence (PMID 11713476; Homo sapiens, HEK-293 cell): beta-catenin interacts with the TCF/Lef family transcription factors.
2. JUN (Transcription factor Jun) up-regulates TCF4 by binding.
  Evidence (PMID 16007074; Homo sapiens): Phosphorylation-dependent interaction between c-jun and tcf4;c-jun and tcf4 cooperatively activated the c-jun promoter in reporter assays
3. FOXO1 (Forkhead box protein O1) down-regulates the activity of TCF4 by binding.
  Evidence (PMID 18250171; Homo sapiens, colonic cancer cell line): Here we show that the beta-catenin binding to FOXO serves a dual effect. beta-catenin, through binding, enhances FOXO transcriptional activity. In addition, FOXO competes with TCF for interaction with beta-catenin, thereby inhibiting TCF transcriptional activity.
4. ID1 (DNA-binding protein inhibitor ID-1) down-regulates the activity of TCF4 by binding; target in MYOD/E2-2.
  Evidence (PMID 9242638; Mus musculus, C3H10T1/2 cell; 2): All three Ids bound with high affinity to E proteins .Each Id was able to disrupt the ability of E protein-MyoD complexes to transactivate from a muscle creatine kinase reporter construct in vivo.
5. ID2 (DNA-binding protein inhibitor ID-2) down-regulates the activity of TCF4 by binding; target in MYOD/E2-2.
  Evidence (PMID 9242638; Mus musculus, C3H10T1/2 cell; 2): All three Ids bound with high affinity to E proteins .Each Id was able to disrupt the ability of E protein-MyoD complexes to transactivate from a muscle creatine kinase reporter construct in vivo.
6. ID3 (DNA-binding protein inhibitor ID-3) down-regulates the activity of TCF4 by binding; target in MYOD/E2-2.
  Evidence (PMID 9242638; Mus musculus, C3H10T1/2 cell; 2): All three Ids bound with high affinity to E proteins .Each Id was able to disrupt the ability of E protein-MyoD complexes to transactivate from a muscle creatine kinase reporter construct in vivo.
7. NLK (Serine/threonine-protein kinase NLK) down-regulates TCF4 by phosphorylation.
  Evidence (PMID 2861485; Homo sapiens): Whereas lef-1 and tcf-4 phosphorylation by nlk (nemo-like kinase) leads to less lef/tcf/beta-catenin complex binding to dna and to lef-1/tcf-4 degradation
8. HOXB13 (Homeobox protein Hox-B13) represses the expression of TCF4 by transcriptional regulation (indirect).
  Evidence (PMID 15928669; Homo sapiens, prostate cancer cell line): In prostate cancers, HOXB13 negatively regulates beta-catenin/TCF4-mediated transactivation and subsequently inhibits cell growth.